Possible Caenorhabditis elegans genes, matched automatically to the figure's text: gsa-1, kin-2, kin-1, acy-1, ser-7

Caption: SER-7 activates pharyngeal pumping by activating the Gsα signaling pathway in response to serotonin. Activation of Gsα signaling has a small effect in activating isthmus peristalsis. A, Schematic of the Gsα signaling pathway in C. elegans. B, The constitutively active gsa-1(ce81) mutation activated pumping as effectively as serotonin did. C, Activation of adenylyl cyclases by an acute forskolin treatment activated pumping as effectively as serotonin did. D, ce179, a hypomorphic allele of kin-2, increased both feeding rates in response to serotonin. E, The gsa-1(pk75) null mutation completely suppressed the serotonin-stimulated pharyngeal pumping. Expression of gsa-1 using the flp-21 promoter fully restored the pumping rate in the gsa-1(pk75) null mutant in response to serotonin. F, An acy-1(pk1279) null mutation attenuated pumping in response to serotonin. G, H, Forskolin (G) and ce179 (H), a hypomorphic allele of kin-2, increased pumping in the gsa-1(pk75) null mutant in response to serotonin. I, J, Activation of Gsα signaling by constitutively active gsa-1(ce81) (I) or by forskolin treatment (J) fully restored pumping in the ser-7(tm1325) null mutant in response to serotonin. K, Acute expression of constitutively active GSA-1(Q227L) using heat shock was sufficient to activate pharyngeal pumping, but not isthmus peristalsis in absence of serotonin. L, Acute expression of constitutively active GSA-1(Q227L) using heat shock activated both feeding motions in response to serotonin. M, The gsa-1(pk75) null mutation failed to suppress serotonin-stimulated isthmus peristalsis. N, The constitutively active acy-1(ce2) mutation activated isthmus peristalsis but not pumping in the absence of serotonin. ***p < 0.001; *p < 0.05; n.s., not significant (p > 0.05); the unpaired t test (two-tailed test) was used for comparison of pumping rates, and the difference indicated in green; isthmus peristalsis rates were compared as described in Materials and Methods, and the level of significance is indicated by asterisks in pink. #Comparison of isthmus peristalsis rates was infeasible due to lack of overlap in pumping rates between the two samples compared. The number of animals tested (n ≥ 3 independent assays per each group) is shown in parentheses.
Paper: Serotonin Activates Overall Feeding by Activating Two Separate Neural Pathways in Caenorhabditis elegans. Bo-mi Song, et al. J Neurosci. 2012 Feb 8;32(6):1920-1931. PMC3463504, F2
Pathway figure: SER-7 activates pharyngeal pumping by activating the GsA signaling pathway in response to serotonin
